MNXR199583: reaction in the MetaNetX namespace

Reaction: diphosphate + (3-methyl-2-oxobutanoyl)adenylate = H(+) + ATP + 3-methyl-2-oxobutanoate
Mass and charge balanced.

The same reaction in each source database:
- MetaCyc RXN-22847: 3-methyl-2-oxobutanoate + ATP + H+ => (3-methyl-2-oxobutanoyl)adenylate + diphosphate
